An enzyme

Reaction:
- ATP + deamido-NAD+ + NH3 = AMP + diphosphate + NAD+

Reactions in KEGG:
- ATP + Deamino-NAD+ + Ammonia <=> AMP + Diphosphate + NAD+ (R00189)

Substrates:
- ATP; deamido-NAD+; NH3

Products:
- AMP; diphosphate; NAD+

Pathways:
- Nicotinate and nicotinamide metabolism (map00760)
- Metabolic pathways (map01100)

This enzyme is NAD+ synthase.
EC 6.3.1.5
Class: Ligases > Forming carbon-nitrogen bonds > Acid-D-ammonia (or amine) ligases (amide synthases)
Systematic name: deamido-NAD+:ammonia ligase (AMP-forming)
Also called: NAD synthetase; NAD synthase; nicotinamide adenine dinucleotide synthetase; diphosphopyridine nucleotide synthetase

Comment:
- L-Glutamine also acts, more slowly, as amido-donor [cf. EC 6.3.5.1].

Orthologs:
- NAD+ synthase (nadE, K01916): E. coli nadE

History:
- EC 6.3.1.5 created 1972

References:
- Spencer RL and Preiss J. Biosynthesis of diphosphopyridine nucleotide. The purification and the properties of diphospyridine nucleotide synthetase from Escherichia coli b. J Biol Chem 242:385-92 (1967) PMID:4290215
